Ortholog: CCAAT/enhancer binding protein (C/EBP), delta
KEGG ortholog K10050
Symbol: CEBPD

Functional classification
* KEGG Orthology (KO) > Brite Hierarchies > Protein families: genetic information processing > Transcription factors
* Transcription factors > Eukaryotic type > Basic leucine zipper (bZIP) > C/EBP-like factors

Genes in model organisms
* Homo sapiens (human): CEBPD
* Mus musculus (house mouse): Cebpd
* Rattus norvegicus (rat): Cebpd
* Danio rerio (zebrafish): cebpd

References
* Kinoshita S et al. A member of the C/EBP family, NF-IL6 beta, forms a heterodimer and transcriptionally synergizes with NF-IL6. Proc Natl Acad Sci U S A 89:1473-6 (1992) PMID:1741402
